Diquat
Rattus norvegicus, Comparative Toxicogenomics Database, MeSH D004178

Diquat results in increased expression of mRNA:
- Hmgb1, Nfkb1, Nfkbia, Rela, Thbd (PMID 37277018)
- Fth1, Hamp, Tfrc (PMID 21698372)
- Casp3 (PMID 19815060)
- Cyp4a1 (PMID 7676460)
- G6pd (PMID 8934631)

Diquat results in increased expression of protein:
- Chuk, Hmgb1, Il1b, Nfkbia, Rela, Thbd (PMID 37277018)
- Ptgs2, Sod2, Tnf (PMID 29484840)
- G6pd (PMID 8934631)
- Il6 (PMID 21698372)

Diquat results in decreased expression of mRNA:
- Cyp3a2, Gclc, Gsta1, Gsta2, Gsta3, Gstm1, Gstm2, Sod1 (PMID 7676460)
- Slc40a1 (PMID 21698372)

Diquat results in increased activity of protein:
- Cat (PMID 37277018)
- G6pd (PMID 8934631)
- Mpo (PMID 15046732)

Diquat results in increased expression of protein modified form:
- Casp3, Casp9 (PMID 29484840)

Diquat results in increased secretion of protein:
- Il1b, Tnf (PMID 37277018)

Diquat results in decreased expression of protein:
- Bcl2 (PMID 29484840)

Diquat results in decreased activity of protein:
- Gclc (PMID 7676460)

Diquat affects the expression of mRNA:
- Nefh (PMID 22954530)

Diquat results in increased secretion of protein modified form:
- Thbd (PMID 37277018)

Interactions in context:
- Acetylcysteine inhibits the reaction [Diquat results in increased expression of CASP3 protein modified form] (PMID 29484840)
- Meloxicam inhibits the reaction [Diquat results in increased expression of CASP3 protein modified form] (PMID 29484840)
- pifithrin inhibits the reaction [Diquat results in increased expression of CASP3 protein modified form] (PMID 29484840)
- SN50 peptide inhibits the reaction [Diquat results in increased expression of CASP3 protein modified form] (PMID 29484840)
- Meloxicam inhibits the reaction [Diquat results in increased expression of CASP9 protein modified form] (PMID 29484840)
- Diquat results in increased expression of and results in increased secretion of HMGB1 protein (PMID 37277018)
- THBD protein modified form inhibits the reaction [Diquat results in increased expression of and results in increased secretion of HMGB1 protein] (PMID 37277018)
- THBD protein modified form inhibits the reaction [Diquat results in increased expression of HMGB1 mRNA] (PMID 37277018)
- THBD protein modified form inhibits the reaction [Diquat results in increased secretion of IL1B protein] (PMID 37277018)
- Capsaicin inhibits the reaction [Diquat results in increased activity of MPO protein] (PMID 15046732)
- THBD protein modified form inhibits the reaction [Diquat results in increased expression of NFKB1 mRNA] (PMID 37277018)
- Meloxicam inhibits the reaction [Diquat results in increased expression of PTGS2 protein] (PMID 29484840)
- pifithrin inhibits the reaction [Diquat results in increased expression of PTGS2 protein] (PMID 29484840)
- SN50 peptide inhibits the reaction [Diquat results in increased expression of PTGS2 protein] (PMID 29484840)
- THBD protein modified form inhibits the reaction [Diquat results in increased expression of THBD mRNA] (PMID 37277018, 37277018)
- THBD protein modified form inhibits the reaction [Diquat results in increased expression of THBD protein] (PMID 37277018)
- THBD protein modified form inhibits the reaction [Diquat results in increased secretion of TNF protein] (PMID 37277018)
- pifithrin inhibits the reaction [Diquat results in increased expression of TNF protein] (PMID 29484840)
- SN50 peptide inhibits the reaction [Diquat results in increased expression of TNF protein] (PMID 29484840)
- Diquat results in increased expression of and affects the localization of TP53 protein (PMID 29484840)
- pifithrin inhibits the reaction [Diquat results in increased expression of and affects the localization of TP53 protein] (PMID 29484840)
- SN50 peptide inhibits the reaction [Diquat results in increased expression of and affects the localization of TP53 protein] (PMID 29484840)

Effects on cell and tissue processes:
- Diquat results in increased apoptotic chromosome condensation, in PC12 Cells (PMID 29484840)
- Meloxicam inhibits the reaction [Diquat results in increased apoptotic chromosome condensation], in PC12 Cells (PMID 29484840)
- Diquat results in increased apoptotic process, in Kidney, Cell Line (PMID 37277018)
- THBD protein modified form inhibits the reaction [Diquat results in increased apoptotic process], in Kidney, Cell Line (PMID 37277018)
- Diquat results in decreased cellular metabolic process, in Kidney, Cell Line (PMID 37277018)
- THBD protein modified form inhibits the reaction [Diquat results in decreased cellular metabolic process], in Kidney, Cell Line (PMID 37277018)
- Diquat results in decreased cytoplasmic sequestering of NF-kappaB, in PC12 Cells (PMID 29484840)
- SN50 peptide inhibits the reaction [Diquat results in decreased cytoplasmic sequestering of NF-kappaB], in PC12 Cells (PMID 29484840)
- Diquat results in increased detection of oxidative stress, in Kidney (PMID 37277018)
- [Diquat results in increased detection of oxidative stress] which results in increased abundance of Malondialdehyde, in Kidney (PMID 37277018)
- Diquat results in increased glutathione peroxidase activity, in Kidney (PMID 37277018)
- Diquat results in increased membrane lipid catabolic process, in Liver (PMID 16635020)
- Melatonin inhibits the reaction [Diquat results in increased membrane lipid catabolic process], in Liver (PMID 16635020)
- Diquat results in increased necrotic cell death, in Kidney, Epithelial Cells (PMID 37277018)
- Acetylcysteine inhibits the reaction [Diquat results in increased negative regulation of cell population proliferation], in PC12 Cells (PMID 29484840)
- Diquat results in increased negative regulation of cell population proliferation, in PC12 Cells (PMID 29484840)
- Meloxicam inhibits the reaction [Diquat results in increased negative regulation of cell population proliferation], in PC12 Cells (PMID 29484840)
- pifithrin inhibits the reaction [Diquat results in increased negative regulation of cell population proliferation], in PC12 Cells (PMID 29484840)
- SN50 peptide inhibits the reaction [Diquat results in increased negative regulation of cell population proliferation], in PC12 Cells (PMID 29484840)
- Diquat results in increased negative regulation of mitochondrial electron transport, NADH to ubiquinone, in PC12 Cells (PMID 29484840)
- Meloxicam inhibits the reaction [Diquat results in increased negative regulation of mitochondrial electron transport, NADH to ubiquinone], in PC12 Cells (PMID 29484840)
- Diquat results in increased nuclear fragmentation involved in apoptotic nuclear change, in PC12 Cells (PMID 29484840)
- Meloxicam inhibits the reaction [Diquat results in increased nuclear fragmentation involved in apoptotic nuclear change], in PC12 Cells (PMID 29484840)
- Diquat results in increased positive regulation of I-kappaB kinase/NF-kappaB signaling, in PC12 Cells (PMID 29484840)
- SN50 peptide inhibits the reaction [Diquat results in increased positive regulation of I-kappaB kinase/NF-kappaB signaling], in PC12 Cells (PMID 29484840)
- Diquat results in increased positive regulation of inflammatory response, in PC12 Cells (PMID 29484840)
- pifithrin inhibits the reaction [Diquat results in increased positive regulation of inflammatory response], in PC12 Cells (PMID 29484840)
- SN50 peptide inhibits the reaction [Diquat results in increased positive regulation of inflammatory response], in PC12 Cells (PMID 29484840)
- Diquat results in increased positive regulation of protein import into nucleus, in PC12 Cells (PMID 29484840)
- [Diquat results in increased positive regulation of protein import into nucleus] which affects the localization of TP53 protein, in PC12 Cells (PMID 29484840)
- pifithrin inhibits the reaction [Diquat results in increased positive regulation of protein import into nucleus], in PC12 Cells (PMID 29484840)
- pifithrin inhibits the reaction [[Diquat results in increased positive regulation of protein import into nucleus] which affects the localization of TP53 protein], in PC12 Cells (PMID 29484840)
- Diquat results in increased positive regulation of protein targeting to mitochondrion, in PC12 Cells (PMID 29484840)
- [Diquat results in increased positive regulation of protein targeting to mitochondrion] which affects the localization of BAX protein, in PC12 Cells (PMID 29484840)
- Diquat results in increased positive regulation of reactive oxygen species biosynthetic process, in PC12 Cells (PMID 29484840)
- Diquat results in increased positive regulation of release of cytochrome c from mitochondria, in PC12 Cells (PMID 29484840)
- Diquat affects regulation of ATP metabolic process, in PC12 Cells (PMID 29484840)
- [Diquat affects regulation of ATP metabolic process] which results in decreased abundance of Adenosine Triphosphate, in PC12 Cells (PMID 29484840)
- Diquat affects regulation of dopamine metabolic process, in PC12 Cells (PMID 29484840)
- [Diquat affects regulation of dopamine metabolic process] which results in decreased abundance of Dopamine, in PC12 Cells (PMID 29484840)
- Diquat results in increased superoxide dismutase activity, in Kidney (PMID 37277018)
